X-rays (X-radiation ( R?ntgen radiation))
Signalling relations curated in SPIKE. Organism: Homo sapiens.
X-rays have a wavelength in the range of 0.01 to 10 nanometers, corresponding to frequencies in the range 30 petahertz to 30 exahertz (3  1016 Hz to 3  1019 Hz) and energies in the range 120 eV to 120 keV. They are shorter in wavelength than UV rays and longer than gamma rays. In many languages, X-radiation is called R?ntgen radiation,

Downstream: X-rays activates (+) SSB by mrna stability [Eschenbrenner 2007, PMID 17729163]
Downstream: X-rays activates (+) DSB [Eschenbrenner 2007, PMID 17729163]